1,3-butadiene
Rattus norvegicus, Comparative Toxicogenomics Database, MeSH C031763

1,3-butadiene metabolite results in increased mutagenesis of gene:
- Hprt1 (PMID 20017413)

1,3-butadiene results in increased mutagenesis of gene:
- Hprt1 (PMID 20974116)
